RP–MDM2–p53 Pathway: Linking Ribosomal Biogenesis and Tumor Surveillance
RP–MDM2–p53 Pathway: Linking Ribosomal Biogenesis and Tumor Surveillance. Yong Liu, et al. Trends Cancer. ;2(4):191-204. PMC5531060, F1

Ribosome biogenesis is a highly dynamic cellular event that determines the shift of ribosomal proteins (RPs) between ribosome structural components or unassembled RP available for transmitting signals to p53. In response to ribosomal stressors such as chemical agents, serum starvation, or nutrient deprivation, RPs translocate from the nucleolus to the nucleoplasm where particular RPs, such as RPL5 and RPL11, bind to MDM2 to abrogate MDM2 E3 ligase activity and activate p53. Oncogenic stimulation leads to hyperactivation of RP expression and rRNA synthesis. The elevated de novo RP synthesis facilitates ribosome biogenesis in the nucleolus and simultaneously increases the nucleoplasmic concentration of free RPs which are available to bind to MDM2 and activate p53.
